EC 3.4.11.17: tryptophanyl aminopeptidase (BRENDA)
Reaction: preferential release of N-terminal tryptophan
Class: Hydrolases > Acting on peptide bonds (peptidases) > Aminopeptidases
Synonyms: tryptophan aminopeptidase, L-tryptophan aminopeptidase, 7-DMATS, CdpNPT, FgaPT1, FtmPT1
BRENDA pathways: aspartate and asparagine metabolism; glutamate and glutamine metabolism
KEGG pathways: Alanine, aspartate and glutamate metabolism; Biosynthesis of secondary metabolites; Cyanoamino acid metabolism
MetaCyc pathways: L-asparagine biosynthesis III (tRNA-dependent); L-asparagine degradation I; L-asparagine degradation III (mammalian); L-citrulline biosynthesis; L-glutamate biosynthesis I; L-glutamine degradation I; ammonia assimilation cycle III; glutaminyl-tRNAgln biosynthesis via transamidation; superpathway of L-aspartate and L-asparagine biosynthesis

Protein:
- Cutaneotrichosporon cutaneum, Aspergillus fumigatus [Iwayama 1983, Kremer 2008]
- IFO 0173; Cutaneotrichosporon cutaneum [Adachi 2004]

Substrates and products:
- generally relatively high affinity towards peptides with N-terminal Trp; Cutaneotrichosporon cutaneum [Iwayama 1983]
- Ala-amide + H2O -> Ala + NH3 (14% of the activity with Trp-amide); Cutaneotrichosporon cutaneum [Adachi 2004]
- Ala-amide + H2O => Ala + NH3; Cutaneotrichosporon cutaneum [Iwayama 1983]
- Asn + H2O -> Asp + NH3 (18% of the activity with Trp-amide); Cutaneotrichosporon cutaneum [Adachi 2004]
- Asn + H2O => Asp + NH3; Cutaneotrichosporon cutaneum [Iwayama 1983]
- citrulline + H2O => ? + ?; Cutaneotrichosporon cutaneum [Iwayama 1983]
- Gln + H2O -> Glu + NH3 (18% of the activity with Trp-amide); Cutaneotrichosporon cutaneum [Adachi 2004]
- Gln + H2O => Glu + NH3; Cutaneotrichosporon cutaneum [Iwayama 1983]
- His-Ala + H2O => His + Ala; Cutaneotrichosporon cutaneum [Iwayama 1983]
- His-Gly + H2O => His + Gly; Cutaneotrichosporon cutaneum [Iwayama 1983]
- His-Leu + H2O => His + Leu; Cutaneotrichosporon cutaneum [Iwayama 1983]
- His-Phe + H2O => His + Phe; Cutaneotrichosporon cutaneum [Iwayama 1983]
- L-citrulline + H2O -> (2S)-2-amino-5-(carboxyamino)pentanoic acid + NH3 (22% of the activity with Trp-amide); Cutaneotrichosporon cutaneum [Adachi 2004]
- Leu-Ala + H2O => Leu + Ala; Cutaneotrichosporon cutaneum [Iwayama 1983]
- Leu-amide + H2O -> Leu + NH3 (26% of the activity with Trp-amide); Cutaneotrichosporon cutaneum [Adachi 2004]
- Leu-amide + H2O => Leu + NH3; Cutaneotrichosporon cutaneum [Iwayama 1983]
- Leu-Gly + H2O => Leu + Gly; Cutaneotrichosporon cutaneum [Iwayama 1983]
- Leu-Gly-Gly + H2O => Leu + Gly-Gly; Cutaneotrichosporon cutaneum [Iwayama 1983]
- Leu-Phe + H2O => Leu + Phe; Cutaneotrichosporon cutaneum [Iwayama 1983]
- Leu-Trp + H2O => Leu + Trp; Cutaneotrichosporon cutaneum [Iwayama 1983]
- Met-amide + H2O -> Met + NH3 (14% of the activity with Trp-amide); Cutaneotrichosporon cutaneum [Adachi 2004]
- Met-amide + H2O => Met + NH3; Cutaneotrichosporon cutaneum [Iwayama 1983]
- Phe-amide + H2O -> Phe + NH3 (47% of the activity with Trp-amide); Cutaneotrichosporon cutaneum [Adachi 2004]
- Phe-amide + H2O => Phe + NH3; Cutaneotrichosporon cutaneum [Iwayama 1983]
- Phe-Leu + H2O => Phe + Leu; Cutaneotrichosporon cutaneum [Iwayama 1983]
- Ser-amide + H2O -> Ser + NH3 (7% of the activity with Trp-amide); Cutaneotrichosporon cutaneum [Adachi 2004]
- Trp-Ala + H2O => Trp + Ala; Cutaneotrichosporon cutaneum [Iwayama 1983]
- Trp-amide + H2O -> Trp + NH3; Cutaneotrichosporon cutaneum [Adachi 2004]
- Trp-amide + H2O => Trp + NH3; Cutaneotrichosporon cutaneum [Iwayama 1983]
- Trp-Glu + H2O => Trp + Glu; Cutaneotrichosporon cutaneum [Iwayama 1983]
- Trp-Gly + H2O => Trp + Gly; Cutaneotrichosporon cutaneum [Iwayama 1983]
- Trp-Leu + H2O => Trp + Leu; Cutaneotrichosporon cutaneum [Iwayama 1983]
- Trp-Phe + H2O => Trp + Phe; Cutaneotrichosporon cutaneum [Iwayama 1983]
- Trp-Trp + H2O => Trp + Trp; Cutaneotrichosporon cutaneum [Iwayama 1983]
- Trp-Tyr + H2O => Trp + Tyr; Cutaneotrichosporon cutaneum [Iwayama 1983]
- Tyr-amide + H2O -> Tyr + NH3 (22% of the activity with Trp-amide); Cutaneotrichosporon cutaneum [Adachi 2004]
- Tyr-amide + H2O => Tyr + NH3; Cutaneotrichosporon cutaneum [Iwayama 1983]
- Val-Ala + H2O => Val + Ala; Cutaneotrichosporon cutaneum [Iwayama 1983]
- Val-amide + H2O -> Val + NH3 (15% of the activity with Trp-amide); Cutaneotrichosporon cutaneum [Adachi 2004]
- Val-amide + H2O => Val + NH3; Cutaneotrichosporon cutaneum [Iwayama 1983]
- Val-Gly-Gly + H2O => Val + Gly-Gly; Cutaneotrichosporon cutaneum [Iwayama 1983]

Metals and ions:
- 7-DMATS is not activated by 5 mM Ca2+, K+, or Mg2+. CdpNPT is not activated by 5 mM Mg2+ or K+. 7-DMATS, FgaPT1, CdpNPT, and FtmPT1 are not influenced by Na+; Aspergillus fumigatus [Kremer 2008]
- Ca2+ (FgaPT1 shows 144.2% relative activity at 5 mM Ca2+, FtmPT1 shows 144.1% relative activity at 5 mM Ca2+); Aspergillus fumigatus [Kremer 2008]
- Co2+ (25% of the activation caused by Mn2+); Cutaneotrichosporon cutaneum [Adachi 2004]
- Co2+ (FtmPT1 shows 130.4% relative activity at 5 mM Co2+); Aspergillus fumigatus [Kremer 2008]
- Co2+ (can partially replace manganese); Cutaneotrichosporon cutaneum [Iwayama 1983]
- K+ (FgaPT1 shows 117.9% relative activity at 5 mM Co2+); Aspergillus fumigatus [Kremer 2008]
- Mg2+ (FgaPT1 shows 137.9% relative activity at 5 mM Mg2+, FtmPT1 shows 155.2% relative activity at 5 mM Mg2+); Aspergillus fumigatus [Kremer 2008]
- Mg2+ (can partially replace manganese, after long pre-incubation); Cutaneotrichosporon cutaneum [Iwayama 1983]
- Mn2+ (CdpNPT shows 591.2% relative activity at 5 mM Mn2+, FtmPT1 shows 421.6% relative activity at 5 mM Mn2+); Aspergillus fumigatus [Kremer 2008]
- Mn2+ (above 2.5 mM, required); Cutaneotrichosporon cutaneum [Adachi 2004]
- Mn2+ (required); Cutaneotrichosporon cutaneum [Iwayama 1983]

Activators (+):
- ATP (7-DMATS, FgaPT1, CdpNPT, and FtmPT1 show 151.6%, 145%, 243.6%, and 149.4% relative activity at 5 mM ATP, respectively); Aspergillus fumigatus [Kremer 2008]

Inhibitors (-):
- 1,10-phenanthroline (27% inhibition at 1 mM); Cutaneotrichosporon cutaneum [Iwayama 1983]
- 2,2'-dipyridyl; Cutaneotrichosporon cutaneum [Adachi 2004]
- alpha,alpha'-dipyridyl (53% inhibition at 1 mM); Cutaneotrichosporon cutaneum [Iwayama 1983]
- Ca2+ (CdpNPT shows 69.2% relative activity at 5 mM Ca2+); Aspergillus fumigatus [Kremer 2008]
- Co2+ (7-DMATS, FgaPT1, and CdpNPT show 10.2%, 32.3%, and 46.9% relative activity at 5 mM Co2+, respectively); Aspergillus fumigatus [Kremer 2008]
- EDTA (CdpNPT and FtmPT1 are completely inhibited by 5 mM EDTA, 7-DMATS and FgaPT1 show 11.6% and 43.1% relative activity at 5 mM EDTA); Aspergillus fumigatus [Kremer 2008]
- Fe2+ (CdpNPT and FtmPT1 show 34.2% and 42.8% relative activity at 5 mM Fe2+, 7-DMATS and FgaPT1 are completely inhibited by 5 mM Fe2+); Aspergillus fumigatus [Kremer 2008]
- K+ (FtmPT1 shows 86.5% relative activity at 5 mM K+); Aspergillus fumigatus [Kremer 2008]
- Mn2+ (7-DMATS shows 84.0% relative activity at 5 mM Mn2+, FgaPT1 shows 69.7% relative activity at 5 mM Mn2+); Aspergillus fumigatus [Kremer 2008]
- monoiodoacetate (25% inhibition at 1 mM); Cutaneotrichosporon cutaneum [Iwayama 1983]
- N-ethylmaleimide; Cutaneotrichosporon cutaneum [Adachi 2004]
- N-ethylmaleimide (50% inhibition at 1 mM); Cutaneotrichosporon cutaneum [Iwayama 1983]
- Zn2+ (7-DMATS, FgaPT1, CdpNPT, and FtmPT1 are completely inhibited by 5 mM Zn2+); Aspergillus fumigatus [Kremer 2008]

Ki:
- 1 mM for N-ethylmaleimide; Cutaneotrichosporon cutaneum [Iwayama 1983]

KM:
- 5.6 mM for Trp-amide; Cutaneotrichosporon cutaneum [Iwayama 1983]

Specific activity:
- 1110 µmol/min/mg; Cutaneotrichosporon cutaneum [Iwayama 1983]

Localisation:
- cytosol; Cutaneotrichosporon cutaneum [Iwayama 1983, Adachi 2004]

Subunits:
- tetramer (4 * 68000, SDS-PAGE); Cutaneotrichosporon cutaneum [Iwayama 1983, Adachi 2004]

Molecular weight:
- 270000 Da (gel filtration); Cutaneotrichosporon cutaneum [Iwayama 1983, Adachi 2004]
- 68000 Da (4 * 68000, SDS-PAGE); Cutaneotrichosporon cutaneum [Iwayama 1983, Adachi 2004]

pH optimum:
- 9-9.5; Cutaneotrichosporon cutaneum [Iwayama 1983, Adachi 2004]

Temperature optimum:
- 40-45 °C; Cutaneotrichosporon cutaneum [Iwayama 1983]
- 40-45 °C (at pH 7.5); Cutaneotrichosporon cutaneum [Adachi 2004]

pI:
- 4.7 (isoelectric focusing); Cutaneotrichosporon cutaneum [Adachi 2004]

pH stability:
- 7.5-8.5 (20 h, stable at room temperature); Cutaneotrichosporon cutaneum [Adachi 2004]

Thermal stability:
- 55 °C (10 min, stable up to); Cutaneotrichosporon cutaneum [Adachi 2004]
- 55 °C (below); Cutaneotrichosporon cutaneum [Iwayama 1983]
- 60 °C (heating above causes rapid inactivation); Cutaneotrichosporon cutaneum [Adachi 2004]

Application:
- synthesis (part of method for Trp-production); Cutaneotrichosporon cutaneum [Iwayama 1983]
- synthesis (the enzyme is useful for synthesis of L-Trp because it is not inhibited by high levels of the product); Cutaneotrichosporon cutaneum [Adachi 2004]

Names used:
- 7-DMATS (the indole prenyltransferase functions also as tryptophan aminopeptidases and accepts linear dipeptides as best substrates); Aspergillus fumigatus [Kremer 2008]
- CdpNPT (the indole prenyltransferase functions also as tryptophan aminopeptidases and accepts linear dipeptides as best substrates); Aspergillus fumigatus [Kremer 2008]
- FgaPT1 (the indole prenyltransferase functions also as tryptophan aminopeptidases and accepts linear dipeptides as best substrates); Aspergillus fumigatus [Kremer 2008]
- FtmPT1 (the indole prenyltransferase functions also as tryptophan aminopeptidases and accepts linear dipeptides as best substrates); Aspergillus fumigatus [Kremer 2008]

References:
[Iwayama 1983] Iwayama, A.; Kimura, T.; Adachi, O.; Ameyama, M. Crystallization and characterization of a novel aminopeptidase from Trichosporon cutaneum (1983), Agric. Biol. Chem., 47, 2483-2493.
[Adachi 2004] Adachi, O. Tryptophanyl aminopeptidase (2004), Handbook of Proteolytic Enzymes (Barrett, A.J., Rawlings, N.D., Woessner, J.F., eds), 2nd. ed., 1014-1015.
[Kremer 2008] Kremer, A.; Li, S.M. Tryptophan aminopeptidase activity of several indole prenyltransferases from Aspergillus fumigatus (2008), Chem. Biol., 15, 729-738.